MNXR157734: Galactolipid galactosyltransferase(16:0/16:0)

Reaction: 1,2-Diacyl-sn-glycerol(20:5(5Z,8Z,11Z,14Z,17Z)/20:5(5Z,8Z,11Z,14Z,17Z)) + Digalactosyl-diacylglycerol(n-C16) = 1,2-Diacyl-3-O-galactosyl-sn-glycerol(20:5(5Z,8Z,11Z,14Z,17Z)/20:5(5Z,8Z,11Z,14Z,17Z)) + 1,2-Diacyl-3-beta-D-galactosyl-sn-glycerol (n-C16)
Not balanced or not checked.
Compounds:
- 1,2-Diacyl-sn-glycerol(20:5(5Z,8Z,11Z,14Z,17Z)/20:5(5Z,8Z,11Z,14Z,17Z)) (MNXM1091561; biggM:12dgr205n3)
- Digalactosyl-diacylglycerol(n-C16) (MNXM147088; biggM:dgdg160)
- 1,2-Diacyl-3-O-galactosyl-sn-glycerol(20:5(5Z,8Z,11Z,14Z,17Z)/20:5(5Z,8Z,11Z,14Z,17Z)) (MNXM1093376; biggM:mgdg205n3)
- 1,2-Diacyl-3-beta-D-galactosyl-sn-glycerol (n-C16) (MNXM146470; biggM:mgdg160)

The same reaction in each source database:
- BiGG GGGT_PALM_PALM_1_c (Galactolipid galactosyltransferase(16:0/16:0)): Digalactosyl-diacylglycerol(n-C16) + 1,2-Diacyl-sn-glycerol(20:5(5Z,8Z,11Z,14Z,17Z)/20:5(5Z,8Z,11Z,14Z,17Z)) = 1,2-Diacyl-3-beta-D-galactosyl-sn-glycerol (n-C16) + 1,2-Diacyl-3-O-galactosyl-sn-glycerol(20:5(5Z,8Z,11Z,14Z,17Z)/20:5(5Z,8Z,11Z,14Z,17Z))
